7,8-dihydroneopterin triphosphate biosynthesis in Thermosipho africanus (strain TCF52B)

Class: Cofactor biosynthesis

Sub-pathway: 7,8-dihydroneopterin triphosphate from GTP
Step 1 of 1: GTP cyclohydrolase FolE2, gene folE2 (THA_1366), UniProt B7ICT4, EC 3.5.4.16
  GTP + H2O = 7,8-dihydroneopterin 3'-triphosphate + formate + H(+) [RHEA:17473]
  Function: Converts GTP to 7,8-dihydroneopterin triphosphate.
  Evidence for the pathway: by sequence model
